Relations of Homo sapiens MTHFD1 in HumanCyc, through Pathway Commons
These relations were computed from reaction records, so a cited paper may support only one of the underlying steps.

MTHFD1 catalyses a step that follows the step catalysed by ADI1 [PMID 1881876, 3053686, 3871768, 17786183]; AFMID [PMID 1881876, 3053686, 3871768, 12007602]; ATIC [PMID 1881876, 2786332, 9378707, 11948179, 14966129]; CYP19A1 [PMID 1881876, 2171939, 3053686, 3871768, 4370479, 8076586]; CYP2A6 [PMID 1881876]; DHFR [PMID 1881876, 6323448, 6504041]; DHFR2 [PMID 1881876, 21876188]; DMGDH [PMID 1881876, 6180732]; ESD [PMID 1881876, 4436331, 8460164]; FTCD [PMID 1881876, 2786332, 12815595, 14697341]; GART [PMID 1881876, 12450384]; GCH1 [PMID 1881876, 2500984, 3053686, 3871768, 7663943, 8068008]; MTHFD2 [PMID 1881876, 8218174, 12937168, 18804703]; MTHFD2L [PMID 1881876, 2786332, 21163947]; MTHFS [PMID 1881876, 2786332, 3053686, 3801490, 3871768, 8522195 and 1 more]; PDF [PMID 1881876].
MTHFD1 catalyses a step that precedes the step catalysed by ATIC [PMID 1881876, 2786332, 9378707, 11948179, 14966129]; GART [PMID 1881876, 12450384]; MTHFD2 [PMID 1881876, 8218174, 12937168, 18804703].